Relations of Homo sapiens LINC02092 in Comparative Toxicogenomics Database, through Pathway Commons

LINC02092 is affected by aflatoxin B1 [PMID 30157460]; benzo[e]pyrene [PMID 30157460]; methapyrilene [PMID 30157460].